Curated chemical-gene interactions, Comparative Toxicogenomics Database
Organism: Rattus norvegicus

Effects on cell and tissue processes:
- [the compound co-treated with BML 241] inhibits the reaction [sphingosine 1-phosphate results in increased neuronal action potential propagation], in Sensory Receptor Cells, Cells, Cultured (PMID 25880547)
- the compound inhibits the reaction [AGT protein modified form results in increased positive regulation of vascular associated smooth muscle cell migration], in Aorta, Muscle, Smooth, Vascular, Myocytes, Smooth Muscle, Cells, Cultured (PMID 29609002)

Compound: 3-amino-4-(3-hexylphenylamino)-4-oxobutylphosphonic acid (MeSH C513113)
